XMP biosynthesis via de novo pathway in Staphylococcus aureus (strain NCTC 8325 / PS 47)

Class: Purine metabolism

Sub-pathway: XMP from IMP
Step 1 of 1: Inosine-5'-monophosphate dehydrogenase, gene guaB (SAOUHSC_00374), UniProt Q2G0Y7, EC 1.1.1.205
  IMP + NAD(+) + H2O = XMP + NADH + H(+) [RHEA:11708]
  Cofactors: K(+)
  Regulation: Mycophenolic acid (MPA) is a non-competitive inhibitor that prevents formation of the closed enzyme conformation by binding to the same site as the amobile flap. In contrast, mizoribine monophosphate (MZP) is a competitive inhibitor that induces the closed conformation. MPA is a potent inhibitor of mammalian IMPDHs but a poor inhibitor of the bacterial enzymes. MZP is a more potent inhibitor of bacterial IMPDH.
  Evidence for the pathway: by sequence model
